Candidate Homo sapiens genes, from OCR of the figure and alias matching: HGF, ERBB2, ERBB3, EGFR, MTOR

Caption: Ras is normally activated in response to the binding of extracellular ligands to various receptors. Among these is epidermal growth factor (EGF) binding to its cognate receptor EGFR, as shown in Figure . Upon EGF binding to the extracellular domain of EGFR, the intracellular domain of EGFR forms an asymmetric dimer in the cytosol. EGFR and its ERBB receptor family members can form homo- or hetero-dimers. Downstream signaling proceeds through Ras in the Raf-MEK-ERK and/or PI3K-Akt-mTOR pathways. The figure provides a sequence of events induced by a constitutive mutation taking place in EGFR, keeping it in an active state even in the absence of its ligand. Drug treatment abolishes EGFR signaling; however, a drug resistant mutation leads to overexpression of another receptor, populating an otherwise low-activity second receptor. (A) L858R mutation in EGFR kinase (the circled R) causes non-small cell lung cancer (NSCLC) by constitutively activating its kinase domain []. Under normal conditions EGFR largely populates its inactive state. The mutation shifts the free energy landscape of EGFR stabilizing its active with respect to its inactive conformation even in the absence of a bound EGF. (B) Drugs such as the 4-anilinoquinazolines gefitinib (Iressa) [] and erlotinib (Tarceva) [] can inhibit the activity of EGFR L858R mutant. (C) However, tumors develop resistance, in this case one possibility is through overexpression of MET []. Overexpressed MET leads to phosphorylation of ERBB3 which interacts with ERBB2. The ERBB2/ERBB3 receptor can activate Ras and thus its PI3K-Akt signaling pathway, independent of EGFR. A key question is how the blockage of an addicted growth pathway is able to rewire the oncogenic cellular network within a short period, leading to MET's overexpression and ERBB3 activation.
Paper: The structural basis for cancer treatment decisions. Ruth Nussinov, et al. Oncotarget. 2014 Sep;5(17):7285-7302. PMC4202123, F3
Pathway figure: Structural basis for cancer treatment decisions
